# Sclerenchyma, root

Organism: Oryza sativa
Source: GreenCells
Tissue: root

Markers from single-cell data (lncRNA) (8):
- XLOC_002350
- XLOC_000843
- XLOC_001613
- XLOC_000995
- LOC_Os04r24515
- LOC_Os12r26473
- XLOC_001043
- OSAT_LNC000109
